A compound

## Properties
Formula: C27H42N6O6
Exact mass: 546.3166
Mol weight: 546.659
Sequence: 0 Thr  1 Val  2 Thr  3 Val  4 Thr  5 Val  (Cyclization: 0-5)
Type: NRP
Organism: Westiellopsis prlifica; Lissoclinum bistratum

Name of this compound: Westiellamide
KEGG compound C15739

## Cross-references
CAS: 131998-54-4
PubChem: 47205065
ChEBI: 80068
KNApSAcK: C00032509
NIKKAJI: J571.260B
